PMT6, dolichyl-phosphate-mannose-protein mannosyltransferase PMT6 (Saccharomyces cerevisiae S288c)

Lipid-related gene in the LIPID MAPS Proteome Database (LMP007496). Gene ID 853113. UniProt P42934.

Synonyms: -
EC Number: 2.4.1.109 ;
KEGG pathways: Other types of O-glycan biosynthesis
GO function: dolichyl-phosphate-mannose-protein mannosyltransferase activity (ISA)
GO process: protein O-linked glycosylation (IMP); protein O-linked mannosylation (IMP)
GO component: endoplasmic reticulum (IEA); integral component of membrane (IEA)
Domains: Glycosyl transferase, family 39; Glycosyltransferase 39 like; MIR_motif